Pathway figure: Heterocellular nutrient symbiosis in the tumor microenvironment.Tumor-associated stromal cell populations engage in cooperative metabolic processes with cancer cells in the tumor microenvironment
Paper: Metabolic Interactions in the Tumor Microenvironment. Costas A Lyssiotis, et al. Trends Cell Biol. ;27(11):863-875. PMC5814137, Figure 4
Automatic matches of the figure's words to Homo sapiens gene names (unchecked): CIT, TEF, MSC

Caption: Heterocellular nutrient symbiosis in the tumor microenvironment.Tumor-associated stromal cell populations engage in cooperative metabolic processes with cancer cells in the tumor microenvironment. Ovarian cancer associated fibroblasts (CAF) have been reported to provide cysteine (Cys) and reduced glutathione (GSH) to combat oxidative stress, a process blocked by T effector (Teff) cells. Ovarian CAFs also provide the cancer cells with glutamine (Gln) and utilize cancer cell-derived lactate (Lac) and glutamate (Glu) to regenerate Gln. In pancreatic cancer, CAFs provide the cancer cells with alanine (Ala) in an autophagy dependent manner. Similarly, breast CAFs provide the cancer cells with autophagy-derived dipeptides. CAF-derived exosomes are another means of nutrient transfer and provide nutrient cargo to prostate and pancreatic cancer cells. Cells of the adipocyte lineage have been reported to provide pancreatic cancer cells with Gln, ovarian and breast cancer cells with fatty acids, and to engage in an arginine (Arg) cycling pathway by way of citrulline (Cit) to activate nitric oxide (NO) production and subsequently glycolysis in the cancer cells. Mesenchymal stem cells have been reported to shuttle mitochondria and/or mitochondrial DNA in leukemia, lung and breast cancer, and to consume the cysteine (Cys) dimer cystine and provide leukemic cells with chemoprotective Cys.
